A biochemical reaction

Equation:
Carbendazim + H2O <=> 2-Aminobenzimidazole + CO2 + Methanol

Compounds:
H2O (C00001, H2O)
CO2 (C00011, CO2)
Methanol (C00132, CH4O)
Carbendazim (C10897, C9H9N3O2)
2-Aminobenzimidazole (C10901, C7H7N3)

This reaction is carbendazim methanol hydrolase (decarboxylating).
KEGG reaction R13238

Enzymes:
carbendazim hydrolysing esterase (EC 3.1.1.122)

Comment:
two-step reaction (see R13239+R13240)

Cross-references:
RHEA: 78414
